Organism: Caenorhabditis elegans

Ligands in cell-cell communication lists:
- dbl-1 (Protein dbl-1): listed by Armingol 2022; TGF-B signaling; secreted; BMP5 to EGF-R; putative based on data
- hsp-1 (Heat shock protein hsp-1): listed by Armingol 2022; Stress response; membrane-bound; Heat shock Protein to EGF-R; putative based on literature
- lad-2: listed by Armingol 2022; Cell adhesion; membrane-bound; CAMs to EGF-R; putative based on data
- lin-3 (Protein lin-3): listed by Armingol 2022; Canonical RTK-Ras-ERK signaling; membrane-bound; EGF to EGF-R; literature supported
- sax-7: listed by Armingol 2022; Cell adhesion; membrane-bound; CAMs to EGF-R; putative based on literature
- unc-52 (Basement membrane proteoglycan): listed by Armingol 2022; Canonical RTK-Ras-ERK signaling; ecm-component; Perlecan (secreted heparan sulfate proteoglycan) to EGF-R; putative based on data

Receptor: let-23
Protein name: Receptor tyrosine-protein kinase let-23